N-acetylneuraminate metabolism in Pongo abelii (Sumatran orangutan) (Pongo pygmaeus abelii)

Class: Amino-sugar metabolism

Member: N-acylneuraminate cytidylyltransferase, gene CMAS, UniProt Q5R6R5, EC 2.7.7.43
  an N-acylneuraminate + CTP => a CMP-N-acyl-beta-neuraminate + diphosphate [RHEA:11344]
  N-acetylneuraminate + CTP => CMP-N-acetyl-beta-neuraminate + diphosphate [RHEA:80843]
  Location: Nucleus
  Evidence for the pathway: by similarity
